Regulon: NiaR regulon
Species: Bacillus cereus ATCC 14579
Database: RegPrecise 3
Biological process: NAD biosynthesis
Effector: Niacin
Regulator family: NiaR
Regulator locus tag: BC4425
Regulog: NiaR - Bacillales
Regulator type: Transcription factor
Regulation mode: repressor
Size: 6 genes in 3 operons
Method: comparative genomics reconstruction; positions are relative to the first gene's start codon

Regulated operons:
Operon niaP
  Site: ATGATGTGTAAAGACACCTGTG at -37 (score 4.7)
  niaP (BC5418): Niacin transporter NiaP
Operon nifS-niaR
  Site: TCCAACTGTCTTGACACCTATA at -127 (score 6.2)
  nifS (BC4424): Cysteine desulfurase (EC 2.8.1.7)
  niaR (BC4425): NAD biosynthesis transcription regulator, HTH_11 family
Operon nadB-nadC-nadA
  Site: TATAGGTGTCAAGACAGTTGGA at -47 (score 6.2)
  nadB (BC4423): L-aspartate oxidase (EC 1.4.3.16)
  nadC (BC4422): Probable nicotinate-nucleotide pyrophosphorylase [carboxylating] (EC 2.4.2.19)
  nadA (BC4421): Quinolinate synthetase (EC 4.1.99.-)
